soyasapogenol B-3-O-beta-glucuronide (cpd24802) in ModelSEED biochemistry

formula C36H57O9, charge -1, mass 634.0; SMILES CC1(C)C[C@@H](O)[C@]2(C)CC[C@]3(C)C(=CC[C@@H]4[C@@]5(C)CC[C@H](O[C@@H]6O[C@H](C(=O)[O-])[C@@H](O)[C@H](O)[C@H]6O)[C@](C)(CO)[C@@H]5CC[C@]43C)[C@@H]2C1; InChIKey NARQRJFIZNOSJV-JIHAXZPOSA-M

MetaCyc CPD-7612

Formed in:
- UDPglucuronate + Soyasapogenol B <=> UDP + H+ + soyasapogenol B-3-O-beta-glucuronide (rxn24603, EC 2.4.1.262)
Consumed in:
- UDP-galactose + soyasapogenol B-3-O-beta-glucuronide <=> UDP + H+ + Soyasaponin III (rxn22774, EC 2.4.1.272)
- soyasapogenol B-3-O-beta-glucuronide + UDP-D-galactopyranose <=> UDP + H+ + Soyasaponin III (rxn41098, EC 2.4.1.272)